phosphoserine phosphatase RsbX
KEGG ortholog K05518
Symbol: rsbX
EC: 3.1.3.3

Functional classification:
* KEGG Orthology (KO) > Brite Hierarchies > Protein families: genetic information processing > Transcription machinery
* Enzymes > 3. Hydrolases > 3.1  Acting on ester bonds > 3.1.3  Phosphoric-monoester hydrolases > 3.1.3.3  phosphoserine phosphatase
* Transcription machinery > Prokaryotic type > Bacterial type > Other transcription-related factors > RNA polymerase-associated proteins

Genes in model organisms:
* Bacillus subtilis subsp. subtilis 168: rsbX

Cross-references:
* COG: COG2208
* GO: 0036424

References:
* Yang X et al. Opposing pairs of serine protein kinases and phosphatases transmit signals of environmental stress to activate a bacterial transcription factor. Genes Dev 10:2265-75 (1996) PMID:8824586
